SNORA71A (Homo sapiens): relations recorded in Comparative Toxicogenomics Database

SNORA71A is affected by DDT [PMID 25014179]; Lactic Acid [PMID 30851411]; bisphenol A [PMID 29275510, 30903817]; cisplatin [PMID 27392435]; doxorubicin [PMID 29803840]; versicolorin A [PMID 32106047].